MNXR152988: Antheraxanthin epoxidase (NADPH)

Reaction: H(+) (MNXM1) + all-trans-antheraxanthin (MNXM586) + O2 (MNXM735438) + NADPH (MNXM738702) = NADP(+) (MNXM5) + all-trans-violaxanthin (MNXM738452) + H2O (WATER)
Mass and charge balanced.
Compounds:
- H(+) (MNXM1; mnx:PROTON), H, charge 1, SMILES [H+]
- all-trans-antheraxanthin (MNXM586; chebi:27867), C40H56O3, charge 0, SMILES CC1=C(/C=C/C(C)=C/C=C/C(C)=C/C=C/C=C(C)/C=C/C=C(C)/C=C/[C@@]23O[C@]2(C)C[C@@H](O)CC3(C)C)C(C)(C)C[C@H](O)C1
- O2 (MNXM735438; chebi:15379), O2, charge 0, SMILES O=O
- NADPH (MNXM738702; chebi:57783), C21H26N7O17P3, charge -4, SMILES NC(=O)C1=CN([C@@H]2O[C@H](COP(=O)([O-])OP(=O)([O-])OC[C@H]3O[C@@H](N4C=NC5=C4N=CN=C5N)[C@H](OP(=O)([O-])[O-])[C@@H]3O)[C@@H](O)[C@H]2O)C=CC1
- NADP(+) (MNXM5; chebi:58349), C21H25N7O17P3, charge -3, SMILES NC(=O)C1=CC=C[N+]([C@@H]2O[C@H](COP(=O)([O-])OP(=O)([O-])OC[C@H]3O[C@@H](N4C=NC5=C4N=CN=C5N)[C@H](OP(=O)([O-])[O-])[C@@H]3O)[C@@H](O)[C@H]2O)=C1
- all-trans-violaxanthin (MNXM738452; chebi:35288), C40H56O4, charge 0, SMILES CC(/C=C/C=C(C)/C=C/[C@@]12O[C@]1(C)C[C@@H](O)CC2(C)C)=C\C=C\C=C(C)\C=C\C=C(C)\C=C\[C@@]12O[C@]1(C)C[C@@H](O)CC2(C)C
- H2O (WATER; mnx:WATER), H2O, charge 0, SMILES [H]O[H]
EC numbers: 1.14.13.90 (Transferred entry: 1.14.15.21)

The same reaction in each source database:
- BiGG ANTHXANEPOX_h (Antheraxanthin epoxidase (NADPH)): H2O H2O + Nicotinamide adenine dinucleotide phosphate + Violaxanthin = H+ + Nicotinamide adenine dinucleotide phosphate - reduced + O2 O2 + Antheraxanthin
- BiGG ANXANOR (Antheraxanthin,NADH:oxygen oxidoreductase): H2O H2O + Nicotinamide adenine dinucleotide phosphate + Violaxanthin = H+ + O2 O2 + Antheraxanthin + Nicotinamide adenine dinucleotide phosphate - reduced
- ModelSEED rxn04979 (zeaxanthin,NAD(P)H:oxygen oxidoreductase; R07200; Zea-epoxidase; antheraxanthin epoxidase): NADPH + O2 + H+ + Antheraxanthin = H2O + NADP + Violaxanthin
- ModelSEED rxn24546 (antheraxanthin epoxidase; RXN-7979.d.metaexp.NADP_NADPH; Zea-epoxidase; zeaxanthin,NAD(P)H:oxygen oxidoreductase): NADPH + O2 + H+ + Antheraxanthin = H2O + NADP + Violaxanthin
- ModelSEED rxn38447 (zeaxanthin,NAD(P)H:oxygen oxidoreductase; RXN-7979.e.maizeexp.NADP_NADPH; Zea-epoxidase; antheraxanthin epoxidase): NADPH + O2 + H+ + Antheraxanthin = H2O + NADP + Violaxanthin
